# Casp8
Organism: Mus musculus
Protein name: Caspase-8

Ligands in cell-cell communication lists:
Bid (BH3-interacting domain death agonist): listed by Ding 2016
Cflar (CASP8 and FADD-like apoptosis regulator): listed by Ding 2016
Sgpp1 (Sphingosine-1-phosphate phosphatase 1): listed by Ding 2016